Reaction: S-methyl-5'-thioadenosine + N-(3-Oxooctanoyl)homoserine lactone + ACP = S-adenosyl-L-methionine + 3-oxooctanoyl-acp
Not balanced or not checked.
Compounds:
- S-methyl-5'-thioadenosine (MNXM1101977; chebi:17509), C11H15N5O3S, charge 0, SMILES CSC[C@H]1O[C@@H](N2C=NC3=C2N=CN=C3N)[C@H](O)[C@@H]1O
- N-(3-Oxooctanoyl)homoserine lactone (MNXM36750; keggC:C11841), C12H19NO4, charge 0, SMILES CCCCCC(=O)CC(=O)N[C@H]1CCOC1=O
- ACP (MNXM740696; seedM:cpd11493)
- S-adenosyl-L-methionine (MNXM1363767; chebi:59789), C15H23N6O5S, charge 1, SMILES C[S+](CC[C@H]([NH3+])C(=O)[O-])C[C@H]1O[C@@H](N2C=NC3=C2N=CN=C3N)[C@H](O)[C@@H]1O
- 3-oxooctanoyl-acp (MNXM728611; seedM:cpd11490)

The same reaction in each source database:
- ModelSEED: S-Adenosyl-L-methionine + 3-oxooctanoyl-acp = H+ + 5-Methylthioadenosine + OOHL + ACP

Names: Acyl-homoserine-lactone synthase; RXN-10020.c; acyl-homoserine-lactone synthase
EC numbers: 2.3.1.184 (acyl-homoserine-lactone synthase)
Source identifiers: ModelSEED rxn20811
MetaNetX MNXR175738
